GRIN2B: pathway-derived functional interactions
Reactome functional interaction network. Organism: Homo sapiens.

- GRIN2B acts on [catalysis] HRAS, KRAS, NRAS, RAC1, RHOG, RHOJ, RHOQ.
- GRIN2B acts on and is acted on by [activation, catalysis] GRIA1, GRIA2.
- GRIN2B acts on and is acted on by [activation] GRIA3, GRIA4.
- GRIN2B is acted on by [activation, same complex, shared input] FYN.
- GRIN2B is acted on by [catalysis, same complex, shared input] SRC.
- GRIN2B is acted on by [catalysis] PKN1, PKN2, PKN3, PRKCA, PRKCB, PRKCD, PRKCE, PRKCG, PRKCH, PRKCI, PRKCQ, PRKCZ.
- GRIN2B is functionally linked, without direction, to [activation, inhibition] ERBB4, NRG1.
- GRIN2B is functionally linked, without direction, to [same complex, same reaction] CALM3.
- GRIN2B is functionally linked, without direction, to [same complex, shared input] ACTN2, APBA1, BDNF, BEGAIN, CAMK2A, CAMK2B, CAMK2D, CAMK2G, CASK, DAB1, DLG1, DLG2, DLG3, DLG4, GRIN1, GRIN2A, GRIN2D, GRIN3A, GRIN3B, HTT, KIF17, LIN7A, LIN7B, LIN7C, LRFN1, LRFN2, LRP8, LRRC7, LYN, NEFL, NTRK2, PDLIM5, RASGRF1, RASGRF2, RELN, SIPA1L1, TIAM1, YES1.
- GRIN2B is functionally linked, without direction, to [same complex] GRIK1, GRIK2, GRIK3, GRIK4, GRIK5, HAP1.